Organism: Lactobacillus fermentum IFO 3956
Source: RegPrecise 3
Regulator type: RNA regulatory element
Size: 2 genes in 1 operons
Method: comparative genomics reconstruction; positions are relative to the first gene's start codon

Regulated operons:
- glyQ-glyS. Element: CTGCAACGATGACGG... at -221 (score 44.8). Genes: glyQ (LAF_0842): Glycyl-tRNA synthetase alpha chain (EC 6.1.1.14); glyS (LAF_0843): Glycyl-tRNA synthetase beta chain (EC 6.1.1.14).

Regulon: T-box(Gly) regulon
Biological process: Amino acid metabolism
Effector: Gly-tRNA
Regulator family: RF00230
Regulog: T-box(Gly) - Lactobacillaceae
